Pathway figure: Regulation of blood flow distribution in skeletal muscle: role of erythrocyte-released ATP
Paper: Regulation of blood flow distribution in skeletal muscle: role of erythrocyte-released ATP. Mary L Ellsworth, et al. J Physiol. 2012 Oct 15;590(Pt 20):4985-4991. PMC3497557, F1

Caption: When exposed to low O2, membrane-associated haemoglobin releases O2. The associated conformational change in the haemoglobin molecule associated with its desaturation results in local membrane deformation and activation of Gi. This leads to activation of AC and increase in cAMP, the level of which is regulated by PDE3B activity. Increases in cAMP activate PKA and, subsequently, CFTR. The final conduit for ATP release in this pathway is pannexin 1. Abbreviations: Gi, heterotrimeric G protein; PDE3B, phosphodiesterase 3B; cAMP, cyclic adenosine monophosphate; AMP, adenosine monophosphate; AC, adenylyl cyclase; PKA, protein kinase A; CFTR, cystic fibrosis transmembrane conductance regulator; ATP, adenosine triphosphate; (+), activation; (−), inhibition.
